CPD-3602 (cpd37161) in ModelSEED biochemistry

formula C24H40O21R2, charge 0; SMILES *O[C@@H]1O[C@H](CO[C@@H]2O[C@H](CO)[C@@H](O)[C@H](O)[C@H]2O)[C@@H](O)[C@H](O[C@@H]2O[C@H](CO)[C@@H](O)[C@H](O[C@@H]3O[C@H](CO)[C@@H](O)[C@H](O*)[C@H]3O)[C@H]2O)[C@H]1O

Synonyms: a laminarin; laminaran; laminarin

MetaCyc CPD-3602

Formed in:
- Phosphate + CPD-3602 <=> Glucose-1-phosphate + CPD-3602 (rxn60819)